Organism: Azotobacter vinelandii (strain DJ / ATCC BAA-1303)

Sub-pathway: malonyl-CoA from acetyl-CoA
Step 1 of 1: Acetyl-coenzyme A carboxylase carboxyl transferase subunit alpha, gene accA (Avin_38830), UniProt C1DST0, EC 2.1.3.15
  N(6)-carboxybiotinyl-L-lysyl-[protein] + acetyl-CoA = N(6)-biotinyl-L-lysyl-[protein] + malonyl-CoA [RHEA:54728]
  Location: Cytoplasm
  Evidence for the pathway: by sequence model

Pathway: malonyl-CoA biosynthesis (lipid metabolism) in Azotobacter vinelandii (strain DJ / ATCC BAA-1303).
